MTX2
Organism: Homo sapiens

Complexes listed under this subunit:
Metaxin complex: MTX2, MTX1 [Compleat; PMID 10381257]
SAM complex: MTX2, MTX1, SAMM50 [Compleat, ComplexPortal, SIGNOR; PMID 17410204, 14755292, 31387448]